Relations of Homo sapiens CFAP299 in Comparative Toxicogenomics Database, through Pathway Commons

CFAP299 is affected by Aflatoxin B2 alpha [PMID 30157460]; Arsenic [PMID 25304211]; aflatoxin B1 [PMID 27153756]; benzo[a]pyrene [PMID 27901495, 30157460]; bis(2-ethylhexyl) phthalate [PMID 31163220]; bisphenol A [PMID 31601247]; fulvestrant [PMID 31601247]; lead(0) [PMID 31636367]; sunitinib [PMID 31533062]; valproic acid [PMID 28001369].